pathway: Cofactors, Vitamins, Prosthetic Groups, Pigments

ModelSEED model template for fungi. Each reaction is followed by the functional roles that bring it into a model.

S-Adenosyl-L-methionine + H+ + Cobalt-precorrin 2 <=> S-Adenosyl-homocysteine + Cobalt-precorrin 3 (rxn04046; conditional)
  requires: Cobalt-precorrin-2 C20-methyltransferase (EC 2.1.1.130)
NADP + S-(Hydroxymethyl)glutathione <=> NADPH + H+ + S-Formylglutathione (rxn04938; conditional)
  requires: Glutathione-dependent formaldehyde dehydrogenase (EC 1.2.1.1) OR S-(hydroxymethyl)glutathione dehydrogenase (EC 1.1.1.284)
S-Adenosyl-L-methionine + UroporphyrinogenIII <=> S-Adenosyl-homocysteine + H+ + Precorrin 1 (rxn05005; conditional)
  requires: Uroporphyrinogen-III methyltransferase (EC 2.1.1.107)
S-Adenosyl-L-methionine + Precorrin 1 <=> S-Adenosyl-homocysteine + Precorrin 2 (rxn05006; conditional)
  requires: Uroporphyrinogen-III methyltransferase (EC 2.1.1.107)
ATP + CoA + H+ + fa1 => PPi + AMP + fa1coa (rxn05247; conditional)
  requires: Long-chain-fatty-acid--CoA ligase (EC 6.2.1.3)
ATP + CoA + H+ + fa4 => PPi + AMP + fa4coa (rxn05248; conditional)
  requires: Long-chain-fatty-acid--CoA ligase (EC 6.2.1.3)
ATP + CoA + H+ + fa3 => PPi + AMP + fa3coa (rxn05249; conditional)
  requires: Long-chain-fatty-acid--CoA ligase (EC 6.2.1.3)
ATP + CoA + H+ + fa6 => PPi + AMP + fa6coa (rxn05250; conditional)
  requires: Long-chain-fatty-acid--CoA ligase (EC 6.2.1.3)
ATP + CoA + H+ + fa12 => PPi + AMP + fa12coa (rxn05251; conditional)
  requires: Long-chain-fatty-acid--CoA ligase (EC 6.2.1.3)
ATP + CoA + H+ + fa11 => PPi + AMP + fa11coa (rxn05252; conditional)
  requires: Long-chain-fatty-acid--CoA ligase (EC 6.2.1.3)
ATP + CoA + Myristic acid => PPi + AMP + Myristoyl-CoA (rxn05736; conditional)
  requires: Long-chain-fatty-acid--CoA ligase (EC 6.2.1.3)
S-Adenosyl-L-methionine + S + Dethiobiotin => L-Methionine + H+ + BIOT + 5'-Deoxyadenosine (rxn08180; conditional)
  requires: Biotin synthase (EC 2.8.1.6)
H2O [inside] + ATP [inside] + BIOT [outside] => ADP [inside] + Phosphate [inside] + H+ [inside] + BIOT [inside] (rxn05223; conditional)
  requires: Substrate-specific component BioY of biotin ECF transporter
3 Fumarate + ProtoporphyrinogenIX <=> 3 Succinate + Protoporphyrin (rxn09180; conditional)
  requires: Protoporphyrinogen IX oxidase, oxygen-independent, HemG (EC 1.3.-.-)
ATP + CoA + H+ + octadecenoate => PPi + AMP + Octadecenoyl-CoA (rxn09448; conditional)
  requires: Long-chain-fatty-acid--CoA ligase (EC 6.2.1.3)
ATP + CoA + ocdca => PPi + AMP + strcoa (rxn09449; conditional)
  requires: Long-chain-fatty-acid--CoA ligase (EC 6.2.1.3)
ATP + CoA + H+ + hexadecenoate => PPi + AMP + Hexadecenoyl-CoA (rxn09450; conditional)
  requires: Long-chain-fatty-acid--CoA ligase (EC 6.2.1.3)
NADH [inside] + NADP [inside] + 2 H+ [outside] => NAD [inside] + NADPH [inside] + 2 H+ [inside] (rxn10125; conditional)
  requires: (NAD(P) transhydrogenase alpha subunit (EC 1.6.1.2) AND NAD(P) transhydrogenase subunit beta (EC 1.6.1.2)) OR Soluble pyridine nucleotide transhydrogenase (EC 1.6.1.1)
H2O + 2 ATP + 2 L-Glutamine + Hydrogenobyrinate <=> 2 ADP + PPi + 2 L-Glutamate + H+ + Hydrogenobyrinate diamide (rxn11544; conditional)
  requires: Cobyrinic acid A,C-diamide synthase
ATP + L-Glutamate + 10-Formyltetrahydrofolate => ADP + Phosphate + H+ + 10-Formyl-THF-L-glutamate (rxn01210; conditional)
  requires: Folylpolyglutamate synthase (EC 6.3.2.17) AND Dihydrofolate synthase (EC 6.3.2.12)
0.5 O2 + H+ + Precorrin 3A <=> Precorrin 3B (rxn11545; conditional)
  requires: Cobalamin biosynthesis protein CobG
H2O + NAD + Mg-Protoporphyrin IX 13-monomethyl ester <=> NADH + H+ + 13(1)-Hydroxy-Mg-protoporphyrin IX 13-monomethyl ester (rxn11940; conditional)
  requires: Mg-protoporphyrin IX monomethyl ester oxidative cyclase (anaerobic) (EC 1.14.13.81)
NAD + 13(1)-Hydroxy-Mg-protoporphyrin IX 13-monomethyl ester <=> NADH + H+ + 13(1)-Oxo-Mg-protoporphyrin IX 13-monomethyl ester (rxn11941; conditional)
  requires: Mg-protoporphyrin IX monomethyl ester oxidative cyclase (anaerobic) (EC 1.14.13.81)
NAD + 13(1)-Oxo-Mg-protoporphyrin IX 13-monomethyl ester <=> NADH + H+ + Divinylprotochlorophyllide (rxn11942; conditional)
  requires: Mg-protoporphyrin IX monomethyl ester oxidative cyclase (anaerobic) (EC 1.14.13.81)
H2O [inside] + ATP [inside] + Vitamin B12 [outside] => ADP [inside] + Phosphate [inside] + H+ [inside] + Vitamin B12 [inside] (rxn05187; conditional)
  requires: Vitamin B12 ABC transporter, ATPase component BtuD AND Vitamin B12 ABC transporter, permease component BtuC AND Vitamin B12 ABC transporter, B12-binding component BtuF
H2O [inside] + ATP [inside] + Vitamin B12r [outside] => ADP [inside] + Phosphate [inside] + H+ [inside] + Vitamin B12r [inside] (rxn05515; conditional)
  requires: Vitamin B12 ABC transporter, ATPase component BtuD AND Vitamin B12 ABC transporter, permease component BtuC AND Vitamin B12 ABC transporter, B12-binding component BtuF
H2O [inside] + ATP [inside] + Cbl [outside] => ADP [inside] + Phosphate [inside] + H+ [inside] + Cbl [inside] (rxn10147; conditional)
  requires: Outer membrane vitamin B12 receptor BtuB AND Vitamin B12 ABC transporter, ATPase component BtuD AND Vitamin B12 ABC transporter, permease component BtuC AND Vitamin B12 ABC transporter, B12-binding component BtuF
PAN [outside] + Na+ [outside] <=> PAN [inside] + Na+ [inside] (rxn10180; conditional)
  requires: Pantothenate:Na+ symporter (TC 2.A.21.1.1)
H2O + ATP + Co2+ + Hydrogenobyrinate diamide <=> ADP + Phosphate + 2 H+ + Cob(II)yrinate diamide (rxn10476; conditional)
  requires: Aerobic cobaltochelatase CobS subunit (EC 6.6.1.2) OR Aerobic cobaltochelatase CobT subunit (EC 6.6.1.2) OR cobaltochelatase (EC 6.6.1.2)